Pathological mechanisms of osteoporosis induced by diabetes, glucocorticoids, and psychological stress
Insights and implications of sexual dimorphism in osteoporosis. Yuan-Yuan Zhang, et al. Bone Res. 2024;12(NA). PMC10874461, F5

Pathological mechanisms of osteoporosis induced by diabetes, glucocorticoids, and psychological stress. a Glucocorticoid (GC) inhibits the proliferation and increases the apoptosis of osteoblasts by downregulating Wnt signaling, repressing the production of sex steroids, decreasing calcium absorption, and reducing growth factors. GC decreases the differentiation of adipocytes in bone marrow by decreasing the Wnt/β-catenin pathway. GCs also promote the apoptosis of osteocytes by increasing the influx of Ca2+. GCs decrease apoptosis and promote the survival of osteoclasts by upregulating RANKL and downregulating M-CSF. b T2DM-associated osteoporosis is characterized by decreased bone turnover and impaired microarchitecture, which has a complex pathological mechanism and involves multiple signaling pathways. T2DM affects bone metabolism, demineralization, bone marrow adiposity, and calcium balance through hyperglycemia. Other coexisting conditions in T2DM, such as obesity, impaired renal function, hypercalciuria, reactive oxygen species (ROS), more advanced glycation end products (AGEs) accumulation, inflammation, and peptides in the gastrointestinal (GI) tract, contribute to the higher prevalence of osteoporosis in T2DM patients. Estrogen and androgen can scavenge ROS directly or indirectly by changing cytokine profiles and exert protective effects by nonskeletal mechanisms such as the regulation of adipose tissues. Estrogen protects pancreatic β cells and increases insulin production to indirectly alleviate diabetic osteoporosis. c Psychological stress contributes to osteoporosis through the hypothalamic‒pituitary‒adrenal (HPA) axis and the brain-immune connection. Psychological stress promotes bone loss by regulating growth hormones, glucocorticoids, sex hormones, and pro-inflammatory cytokines. MSCs mesenchymal stem cells, M-CSF macrophage colony-stimulating factor, OPG osteoprotegerin, RANKL receptor activator of nuclear factor kappa-B ligand, AGEs advanced glycation end products, ROS reactive oxygen species, SOST sclerostin, GLP-1 glucagon-like peptide-1, GI tract gastrointestinal tract, GIP gastric inhibitory polypeptide, IGF insulin-like growth factor, GC glucocorticoid, CRH cortisol-releasing hormone, GnRH gonadotrophin-releasing hormone, GHRH growth hormone-releasing hormone, SNS sympathetic nervous system, NPY neuropeptide Y, NMU neuromedin U, ACTH adrenocorticotrophic hormone, GH growth hormone, FSH follicle-stimulating hormone, LH luteinizing hormone, PICs pro-inflammatory cytokines

Automatic matches of the figure's words to Homo sapiens gene names (unchecked): MSC, CTNNB1, GHRH, CRH, NPY, NMU, SOST, IGFBP2, GC, GIP, PTH
